Text mining of the figure suggests these Homo sapiens genes: TOMM20, BNIP3, PINK1

Caption: Mitophagy regulatory mechanisms for four typical compounds. (A) S1g-2 inhibits mitophagy by acting on proteins including Parkin and Hsp70. (B) Chloroquine blocks autophagic degradation by interfering with the fusion of autophagosomes and lysosomes. (C) RA activates the JNK pathway and promotes mitophagy via proteins such as BNIP3 and Nix. (D) Morusin induces mitophagy by elevating ROS and ATP levels to induce mitochondrial damage and activating the PINK1-Parkin pathway. Created in https://BioRender.com
Paper: Therapeutic Promise of Mitophagy in Cancer: Advancing from Small-Molecule Regulation to Nanotechnology-Enhanced Targeting Therapy. Ping Chen, et al. Theranostics. 2026;16(8). PMC12905823, F5
Pathway figure: Mitophagy regulatory mechanisms for four typical compounds
